Gluconeogenesis in Granulibacter bethesdensis (strain ATCC BAA-1260 / CGDNIH1)

Class: Carbohydrate biosynthesis

Member: Triosephosphate isomerase, gene tpiA (GbCGDNIH1_0826), UniProt Q0BTX8, EC 5.3.1.1
  D-glyceraldehyde 3-phosphate = dihydroxyacetone phosphate [RHEA:18585]
  Location: Cytoplasm
  Function: Involved in the gluconeogenesis. Catalyzes stereospecifically the conversion of dihydroxyacetone phosphate (DHAP) to D-glyceraldehyde-3-phosphate (G3P).
  Evidence for the pathway: by sequence model
